Relations of Homo sapiens DNAJB1 in PhosphoSitePlus, through Pathway Commons

DNAJB1 has its phosphorylation controlled by MAPKAPK5 [PMID 23312004, 24309468, 25850435, 27251275].
DNAJB1 has its state changed by MAPKAPK5 [PMID 23312004, 24309468, 25850435, 27251275].